Organism: Saccharomyces cerevisiae S288C

Components:
1. zinc(2+) (CHEBI:29105), 1 copy
2. NAD(1-) (CHEBI:57540)
3. CPR1 (Peptidyl-prolyl cis-trans isomerase, UniProt P14832)
4. SNT1 (Probable DNA-binding protein SNT1, UniProt P25357)
5. SET3 (Histone reader SET3, UniProt P36124)
6. SIF2 (SIR4-interacting protein SIF2, UniProt P38262)
7. HOS4 (Protein HOS4, UniProt P40480)
8. HOS2 (Probable histone deacetylase HOS2, UniProt P53096)
9. HST1 (NAD-dependent protein deacetylase HST1, UniProt P53685), 1 copy

EC: 3.5.1.98
Rhea reactions: RHEA:43636
Evidence: biological system reconstruction evidence based on inference from background scientific knowledge used in manual assertion (ECO:0005547)

Complex: SET3C histone deacetylase complex
Complex Portal accession: CPX-1342

Histone deacetylase complex important in regulating gene induction during stress response, such as changes in carbon sources, nitrogen starvation and DNA damage. SET3C binds to the histone marker H3K4me2 either in the 5' region of the open reading frames or in the promoter regions of some genes, replacing H3K4me3

Gene Ontology: cellular response to starvation (GO:0009267); nucleus (GO:0005634); Set3 complex (GO:0034967); negative regulation of meiotic nuclear division (GO:0045835); cellular response to DNA damage stimulus (GO:0006974); histone deacetylase activity, NAD-dependent (GO:0017136); histone deacetylase activity (GO:0004407)